Organism: Pyrobaculum islandicum (strain DSM 4184 / JCM 9189 / GEO3)

Sub-pathway: L-seryl-tRNA(Sec) from L-serine and tRNA(Sec)
Step 1 of 1: Serine--tRNA ligase, gene serS (Pisl_0528), UniProt A1RRX4, EC 6.1.1.11
  tRNA(Ser) + L-serine + ATP = L-seryl-tRNA(Ser) + AMP + diphosphate + H(+) [RHEA:12292]
  tRNA(Sec) + L-serine + ATP = L-seryl-tRNA(Sec) + AMP + diphosphate + H(+) [RHEA:42580]
  Location: Cytoplasm
  Function: Catalyzes the attachment of serine to tRNA(Ser). Is also able to aminoacylate tRNA(Sec) with serine, to form the misacylated tRNA L-seryl-tRNA(Sec), which will be further converted into selenocysteinyl-tRNA(Sec).
  Evidence for the pathway: by sequence model

Pathway: selenocysteinyl-tRNA(Sec) biosynthesis (aminoacyl-trna biosynthesis) in Pyrobaculum islandicum (strain DSM 4184 / JCM 9189 / GEO3).
